Role of the cGAS–STING pathway in cancer development and oncotherapeutic approaches
Role of the cGAS–STING pathway in cancer development and oncotherapeutic approaches. Li Teng Khoo, et al. EMBO Rep. 2018 Dec;19(12):e46935. PMC6280650, Figure 2

Cytoplasmic chromatin DNA activates the cGAS‐STING pathway and induces type I IFN and senescence‐associated secretory phenotype (SASP) production, which promote cellular senescence. Uptake of tumor‐derived DNA may lead to activation of the cGAS‐STING pathway in DCs and production of type I IFN, which regulates cross‐priming of CD8+ T cells for anti‐tumor immunity. Immune checkpoint pathways of PD‐L1/PD‐1 and B7/CTLA‐4 negatively regulate CD8+ T cell activity killing cancer cells. Combinatory treatments with CDNs augment the anti‐tumor efficacy of immune checkpoint inhibitors (anti‐PD‐1, ‐PD‐L1, ‐CTLA4 antibodies), radiation therapy, and chemotherapy.
